SULFOQUINOVOSYLDIACYLGLYCEROL (cpd28163) in ModelSEED biochemistry

formula C11H15O12R2S, charge -1; SMILES *C(=O)OC[C@H](CO[C@H]1O[C@H](CS(=O)(=O)[O-])[C@@H](O)[C@H](O)[C@H]1O)OC(*)=O

Synonyms: a 1,2-diacyl-3-(6-sulfo-alpha-D-quinovosyl)-sn-glycerol; a 6-sulfo-alpha-D-quinovosyl diacylglycerol

MetaCyc SULFOQUINOVOSYLDIACYLGLYCEROL

Formed in:
- UDP-6-sulfoquinovose + 1,2-Diacyl-sn-glycerol <=> UDP + H+ + SULFOQUINOVOSYLDIACYLGLYCEROL (rxn22649)
Consumed in:
- H2O + SULFOQUINOVOSYLDIACYLGLYCEROL <=> 1,2-Diacyl-sn-glycerol + sulfoquinovose (rxn41105, EC 3.2.1.199)
- H2O + SULFOQUINOVOSYLDIACYLGLYCEROL <=> 1,2-Diacyl-sn-glycerol + 6-sulfo-alpha-D-quinovose (rxn57709)